Text mining of the figure suggests these Homo sapiens genes: STRADA, RHEB, GRB2, TSC1, TSC2, IRS1, NF1, OGT, PDK1, VHL, RHO

Caption: Activating insulin growth factors and energy deprivation triggers the HIF signaling pathway. It is divided into three steps: (A) When insulin binds with the epidermal growth factor, it starts signal transduction through auto-phosphorylation. It phosphorylates the ongoing genes RKT, GRB2, IRS1 and PI3k, which converts PIP2 to PIP3, then phosphorylation of PDK1. Additionally, PDK1 phosphorylates mTORC2, which is involved in regulating actin cytoskeleton. On the other hand, GRB2 phosphorylates RAS and activates the MAPK signaling pathway, which starts the phosphorylation of AKT and ERK, directly involved in Angiogenesis through VEGF and HIF-1. Furthermore, AKT is a central pathway regulator that inhibits β-catenin, p53 and TSC1/2, which dephosphorylate RHEB and, through GTPase, activate mTORC1. (B) During the energy deficit condition, the AMP/ATP ratio is maintained through AMPK, which dephosphorylates the mTORC1 and is involved in the process of autophagy and activates HIFs. (C) In the nucleus, HIF-1 stabilizes, binds VHL/PHD HIF1-α and reaches the target gene with the help of P300, which acts as a coactivator. The HIF-1α/HIF-1β complex binds to the HRE region of the target gene, triggering the hypoxia response and activating various up-signaling genes, including VEGF and GLUT-1, and they activate associated genes
Paper: Dynamics simulations of hypoxia inducible factor-1 regulatory network in cancer using formal verification techniques. Hafiz Muhammad Faraz Azhar, et al. Front Mol Biosci. 2024;11(NA). PMC11599740, F2
Pathway figure: Activating insulin growth factors and energy deprivation triggers the HIF signaling pathway
